2,4-thiazolidinedione
organism not stated, Comparative Toxicogenomics Database, MeSH C089946

Interactions in context:
- 2,4-thiazolidinedione binds to and affects the activity of PPARG protein (PMID 15867269)
